Reaction: H(+) (MNXM1) + 2,4-dichlorophenol (MNXM2600) + O2 (MNXM735438) + NADPH (MNXM738702) = 3,5-dichlorocatechol (MNXM2780) + NADP(+) (MNXM5) + H2O (WATER)
Mass and charge balanced.
Compounds:
- H(+) (MNXM1; mnx:PROTON), H, charge 1, SMILES [H+]
- 2,4-dichlorophenol (MNXM2600; chebi:16738), C6H4Cl2O, charge 0, SMILES OC1=C(Cl)C=C(Cl)C=C1
- O2 (MNXM735438; chebi:15379), O2, charge 0, SMILES O=O
- NADPH (MNXM738702; chebi:57783), C21H26N7O17P3, charge -4, SMILES NC(=O)C1=CN([C@@H]2O[C@H](COP(=O)([O-])OP(=O)([O-])OC[C@H]3O[C@@H](N4C=NC5=C4N=CN=C5N)[C@H](OP(=O)([O-])[O-])[C@@H]3O)[C@@H](O)[C@H]2O)C=CC1
- 3,5-dichlorocatechol (MNXM2780; chebi:15788), C6H4Cl2O2, charge 0, SMILES OC1=C(O)C(Cl)=CC(Cl)=C1
- NADP(+) (MNXM5; chebi:58349), C21H25N7O17P3, charge -3, SMILES NC(=O)C1=CC=C[N+]([C@@H]2O[C@H](COP(=O)([O-])OP(=O)([O-])OC[C@H]3O[C@@H](N4C=NC5=C4N=CN=C5N)[C@H](OP(=O)([O-])[O-])[C@@H]3O)[C@@H](O)[C@H]2O)=C1
- H2O (WATER; mnx:WATER), H2O, charge 0, SMILES [H]O[H]

The same reaction in each source database:
- KEGG: 2,4-Dichlorophenol + Oxygen + NADPH + H+ <=> 3,5-Dichlorocatechol + NADP+ + H2O
- MetaCyc: 2,4-dichlorophenol + dioxygen + NADPH + H+ => 3,5-dichlorocatechol + H2O + NADP+
- Rhea: 2,4-dichlorophenol + NADPH + O2 + H(+) = 3,5-dichlorocatechol + NADP(+) + H2O
- ModelSEED: NADPH + O2 + H+ + 2,4-Dichlorophenol = H2O + NADP + 3,5-Dichlorocatechol

Names: 2,4-dichlorophenol,NADPH:oxygen oxidoreductase(6-hydroxylating); 2,4-dichlorophenol 6-monooxygenase; 2,4-dichlorophenol hydroxylase; 2,4-dichlorophenol monooxygenase; 2,4-dichlorophenol,NADPH:oxygen oxidoreductase (6-hydroxylating); R03997
EC numbers: 1.14.13.20 (2,4-dichlorophenol 6-monooxygenase)
Source identifiers: KEGG R03997, MetaCyc 24-DICHLOROPHENOL-6-MONOOXYGENASE-RXN, Rhea 20920, ModelSEED rxn02807
MetaNetX MNXR108577
